A lipid-related gene of Mus musculus (LIPID MAPS Proteome Database).

EC Number: 2.7.11.1
Catalytic Activity: ATP + a protein = ADP + a phosphoprotein.
Cofactor: Name=Mn(2+); Xref=ChEBI:CHEBI:29035; Evidence={ECO:0000250};
Function: Regulatory subunit of the PI3K complex. May regulate membrane trafficking late in the endocytic pathway (By similarity). {ECO:0000250}.
Ptm: Myristoylated. {ECO:0000250}.
Ptm: Probably autophosphorylated. {ECO:0000250}.
Similarity: Belongs to the protein kinase superfamily. Ser/Thr protein kinase family. {ECO:0000255 PROSITE-ProRule:PRU00159}.
Similarity: Contains 1 protein kinase domain. {ECO:0000255 PROSITE-ProRule:PRU00159}.
Similarity: Contains 4 HEAT repeats. {ECO:0000255 PROSITE- ProRule:PRU00103}.
Similarity: Contains 7 WD repeats. {ECO:0000255 PROSITE- ProRule:PRU00221}.
Subcellular Location: Late endosome {ECO:0000250}. Note=Localizes also to discrete punctae along the ciliary axoneme. {ECO:0000269 PubMed:24089209}.
Subunit: Heterodimer. This subunit, part of a complex composed of regulatory and catalytic subunits, associates with the phosphatidylinositol 3-kinase type 3 (PIK3C3) (By similarity). Forms a complex with BECN1, PIK3C3 and either UVRAG and KIAA0226/Rubicon, or with ATG14. In this complex, presence of UVRAG and ATG14 are mutually exclusive (By similarity). Part of a complex composed by PIK3C3 and PIK3CB. Interacts with RAB7A in the presence of PIK3C3/VPS34 (By similarity). {ECO:0000250}.
KEGG pathways: Regulation of autophagy
Reactome pathways: Synthesis of PIPs at the early endosome membrane; Synthesis of PIPs at the late endosome membrane
GO function: ATP binding (IEA); protein serine/threonine kinase activity (IEA)
GO component: axoneme (IDA); late endosome (ISS)
Domains: Armadillo-like helical; Armadillo-type fold; HEAT, type 2; Protein kinase domain; Protein kinase-like domain; Serine/threonine-protein kinase, active site; WD40 repeat, conserved site; WD40-repeat-containing domain; WD40/YVTN repeat-like-containing domain; WD40_repeat

Together, these records describe Pik3r4, phosphatidylinositol 3 kinase, regulatory subunit, polypeptide 4, p150 (Mus musculus).